GRIN2A
Type: protein
Organism: Homo sapiens
Identifier: Q12879
Protein name: Glutamate receptor ionotropic, NMDA 2A

Curated causal relations that act on it:
CDK5 (Cyclin-dependent kinase 5) up-regulates the activity of GRIN2A by phosphorylation at Ser1232 (SGHFTMRsPFKCDAC).
  Evidence (PMID 11675505; Rattus norvegicus, neuron): Here, we demonstrate that cyclin dependent kinase-5 (Cdk5) associates with and phosphorylates NR2A subunits at Ser-1232 in vitro and in intact cells. Moreover, we show that roscovitine, a selective Cdk5 inhibitor, blocks both long-term potentiation induction and NMDA-evoked currents in rat CA1 hippocampal neurons. These results suggest that Cdk5 plays a key role in synaptic transmission and plasticity through its up-regulation of NMDARs.

DYRK1A (Dual specificity tyrosine-phosphorylation-regulated kinase 1A) up-regulates the quantity of GRIN2A by phosphorylation at Ser1048 (NRTHSLKsPRYLPEE).
  Evidence (PMID 25368549; Homo sapiens): DYRK1A enhances the surface expression of GluN1 and GluN2A receptors. Mechanistically, the DYRK1A-dependent phosphorylation of GluN2A at Ser 1048 hinders the internalization of GluN1/GluN2A, causing an increase of surface GluN1/GluN2A in heterologous systems, as well as in primary cortical neurons.

FYN (Tyrosine-protein kinase Fyn) up-regulates the activity of GRIN2A by phosphorylation at Tyr1105 (CSEVERTyLKTKSSS), Tyr1387 (GRCPSDPyKHSLPSQ), Tyr1267 (PATGEQVyQQDWAQN).
  Evidence (PMID 10195142; in vitro): To gain further insight into the roles of Src and Fyn in the phosphorylation and regulation of the NMDA receptor, we have characterized the tyrosine phosphorylation of NR2A and NR2B by exogenous Src and FynIn the case of NR2A, three potential tyrosine phosphorylation sites have been proposed: Tyr1105, Tyr1267 and Tyr1387 (Zheng et al. 1998; Bi et al. 2000), all of which are similarly located in the C-terminal, cytoplasmic domain.

FYN (Tyrosine-protein kinase Fyn) up-regulates GRIN2A by phosphorylation at Tyr1325 (RLLEGNFyGSLFSVP).
  Evidence (PMID 19834457; Homo sapiens): The nr2a subunit of the nmda receptor is tyrosine-phosphorylated, with tyr 1325 as its one of the major phosphorylation site. Tyr 1325 phosphorylation site is required for src-induced potentiation of the nmda receptor channel in the striatum. Tyr 1325 was most prominently phosphorylated by fyn in vitro.

SRC (Proto-oncogene tyrosine-protein kinase Src) up-regulates GRIN2A by phosphorylation at Tyr1325 (RLLEGNFyGSLFSVP).
  Evidence (PMID 19834457; Homo sapiens): The nr2a subunit of the nmda receptor is tyrosine-phosphorylated, with tyr 1325 as its one of the major phosphorylation sitewe also show that the tyr 1325 phosphorylation site is required for src-induced potentiation of the nmda receptor channel in the striatum.

SRC (Proto-oncogene tyrosine-protein kinase Src) up-regulates the activity of GRIN2A by phosphorylation at Tyr1387 (GRCPSDPyKHSLPSQ), Tyr1267 (PATGEQVyQQDWAQN), Tyr1105 (CSEVERTyLKTKSSS).
  Evidence (PMID 10195142; in vitro): To gain further insight into the roles of Src and Fyn in the phosphorylation and regulation of the NMDA receptor, we have characterized the tyrosine phosphorylation of NR2A and NR2B by exogenous Src and FynIn the case of NR2A, three potential tyrosine phosphorylation sites have been proposed: Tyr1105, Tyr1267 and Tyr1387 (Zheng et al. 1998; Bi et al. 2000), all of which are similarly located in the C-terminal, cytoplasmic domain.

DLG4 (MAGUK scaffold protein DLG4) up-regulates the activity of GRIN2A by relocalization.
  Evidence (PMID 9278515; Homo sapiens, HEK-293 cell; brain): The PDZ domains of PSD-95 and related proteins interact with the COOH-terminal sequences of K+channels and NMDA2 receptors (3). By these interactions, PSD-95 may mediate the clustering of K+ channels and NMDA receptors at synapses.

PTPN5 (Tyrosine-protein phosphatase non-receptor type 5) down-regulates the activity of GRIN2A by dephosphorylation.
  Evidence (PMID 27857196; Homo sapiens): STEP inhibition by TC-2153 enhanced Tyr phosphorylation of GluN2A (XREF_FIG, 1 EGTA+TC-2153, n = 5, P < 0.05 compared with 1mM EGTA) without altering phosphorylation of Src (XREF_FIG, 1 EGTA+TC-2153, n = 5, P> 0.05 compared with 1 EGTA). These findings confirm that not only GluN2B and Fyn but also GluN2A are substrates of STEP.

PRKCA (Protein kinase C alpha type) acts, with unknown effect, on GRIN2A by phosphorylation at Ser1416 (ASYCSRDsRGHNDVY).
  Evidence (PMID 11104776; Rattus norvegicus): PKC-dependent phosphorylation of NR2A(Ser(1416)) as a key mechanism in inhibiting alphaCaMKII-binding and promoting dissociation of alphaCaMKII.NR2A complex.